Candidate Homo sapiens genes, from OCR of the figure and alias matching: MYD88, CTNNB1, CDH1

Caption: Aldh1a2 is the main RALDH isoform expressed in gut-associated DC, although Aldh1a1 and Aldh1a3 have also been described in other gut-associated cell types, such as IEC and stromal cells. Whereas the mechanisms controlling the expression of the latter RALDH isoforms remain to be determined, recent literature show that the expression of Aldh1a2 in DC can be modulated by several microenvironmental stimuli. In particular, recent evidence indicates that RA itself is necessary and sufficient to induce its own synthesis by upregulating Aldh1a2 in DC as a positive feedback loop. IEC are among the potential sources of RA to educate DC in the gut, although this remains to be demonstrated. In addition, several other factors have been proposed to induce Aldh1a2 in DC, including MyD88-dependent TLR2 signals, Wnt/β-catenin pathway, GM-CSF, and PPARγ-agonists (the latter not shown in the figure). In contrast, PGE2 acting on EP4 receptor inhibits Aldh1a2 induction in skin-associated DC. However, although the critical role of RA in Aldh1a2 induction in gut-associated DC has been consistently shown by several groups, the contribution of other factors in physiological gut-associated DC education and the intracellular signaling pathways mediating these effects (including MyD88, ERK and JNK) are currently less clear. Green and red lines indicate induction or inhibition of Aldh1a2 expression, respectively.
Paper: Vitamin A and immune regulation: Role of retinoic acid in gut-associated dendritic cell education, immune protection and tolerance. Barbara Cassani, et al. Mol Aspects Med. ;33(1):63-76. PMC3246074, F2
Pathway figure: Vitamin A and immune regulation: Role of retinoic acid in gut-associated dendritic cell education, immune protection and tolerance
